Candidate Homo sapiens genes, from OCR of the figure and alias matching: PDGFA, PDGFB, PDGFC, PDGFD, EDN1, ATP8A2, CPT1B, PRKAA1, PRKAA2, PRKAB1, PRKAB2, PRKAG1, PRKAG2, PRKAG3

Caption: Significant enhancement of FAO in pulmonary vascular cells. In pulmonary vascular cells, persistently increased FAO activates the PPARγ/CPT1 pathway, elevates ATP production, suppresses AMPK signaling, and drives proliferation and remodeling. Red arrows in the figure denote the upregulated expression of target molecules in PH. AMP: activated protein kinase; ET-1: endothelin-1; PDGF: platelet-derived growth factor; PPARs: peroxisome proliferator-activated receptors. This figure was created with BioRender.com
Paper: Roles of Lipid Metabolism in Pulmonary Hypertension: Friend or Foe?. Wei Huang, et al. Biomolecules. 2025 Dec;15(12). PMC12730498, F3
Pathway figure: Significant enhancement of FAO in pulmonary vascular cells
